Multifaceted regulation and functions of 53BP1 in NHEJ-mediated DSB repair (Review)
Multifaceted regulation and functions of 53BP1 in NHEJ-mediated DSB repair (Review). Tiantian Lei, et al. Int J Mol Med. 2022 Jul;50(1):90. PMC9162042, F3

Upstream regulators of 53BP1 in NHEJ repair. (A) In a stress-free environment, TIRR inhibits the histone binding function of 53BP1 by binding to its Tudor domain, which is known as the 'off switch'. However, upon DNA damage, 53BP1 is recruited to chromatin and promotes DSB NHEJ repair, which is known as the 'on switch'. (B) At DSB ends, the assembly of phosphorylated DNA-PKcs serves as a platform to recruit Artemis, 53BP1 and other NHEJ factors. Post-transcriptional modification of DNA-PKcs affects its ability to promote NHEJ repair. The autophosphorylation or MEK5-dependent phosphorylation of DNA-PKcs contributes to 53BP1 recruitment, and induces DSB-induced microtubule dynamics stress response. The CRL4ADTL-induced ubiquitination degradation of DNA-PKcs inhibits the NHEJ repair. (C) The cell cycle phase is an important determinant of the repair pathway selection at DSB sites. In the G1 phase, the phosphorylation of Chk1 (S317, S345), regulated by ATM and ATR, induces the formation of 53BP1 foci following DNA damage. In the S/G2 phase, the recruitment of 53BP1 is inhibited by the phosphorylation of Chk1 (S59), FOXK1, BRCA1 and acetylated LMNB1 (K134). DSB, double-strand break; DNA-PKcs, DNA-dependent protein kinase catalytic subunit; 53BP1; p53-binding protein 1; NHEJ, non-homologous DNA end joining; Chk1, checkpoint kinase 1; ATM, ataxia-telangiectasia mutated; 53BP1; p53-binding protein 1; BRCA1, breast cancer type 1 susceptibility protein; LMNB1, lamin B1; TIRR, Tudor-interacting repair regulator; CUL4A, cullin 4A; USP14, ubiquitin-specific protease 14; XRCC4, X-ray repair cross complementing protein 4; XLF, XRCC4-like factor; LIG4, DNA ligase IV; DMSR, DNA induced DSB-induced microtubule dynamics stress response; PTIP, Pax transactivation domain-interacting protein; TopBP1, topoisomerase IIβ binding protein 1; ASF1A, anti-silencing function 1A histone chaperone; MDC1, mediator of DNA damage checkpoint protein 1; HR, homologous recombination; FOXK1, forkhead box K1.

Automatic matches of the figure's words to Homo sapiens gene names (unchecked): ATR, MDC1, H2AX, RIF1, ATM, SP1, LMNB1, DTL, CUL4A, XRCC4, LIG4, FOXK1, BRCA1, USP14
Automatic matches of the figure's words to Mus musculus gene names (unchecked): Atr, Mdc1, H2ax, Rif1, Atm, Sp1, ac, Lmnb1, Dtl, Cul4a, Xrcc4, Lig4, Foxk1, Brca1, Usp14
